Enzyme: acetylenedicarboxylate decarboxylase
EC 4.1.1.78
Class: Lyases > Carbon-carbon lyases > Carboxy-lyases
Systematic name: acetylenedicarboxylate carboxy-lyase (pyruvate-forming)
Also called: acetylenedicarboxylate hydratase; acetylenedicarboxylate hydrase; acetylenedicarboxylate carboxy-lyase

Reaction:
* acetylenedicarboxylate + H2O = pyruvate + CO2

Reactions in KEGG:
* 2-Hydroxyethylenedicarboxylate <=> Acetylenedicarboxylate + H2O (R04177)
* Acetylenedicarboxylate + H2O <=> Pyruvate + CO2 (R00218)

Substrates:
* acetylenedicarboxylate; H2O

Products:
* pyruvate; CO2

Pathways:
* Pyruvate metabolism (map00620)

Comment:
* The mechanism appears to involve hydration of the acetylene and decarboxylation of the oxaloacetic acid formed, although free oxaloacetate is not an intermediate. It is thus analogous to EC 4.2.1.27 (acetylenecarboxylate hydratase) in its mechanism.

History:
* EC 4.1.1.78 created 1978 as EC 4.2.1.72, transferred 2000 to EC 4.1.1.78

References:
* YAMADA EW and JAKOBY WB. Enzymatic utilization of acetylenic compounds. I. An enzyme converting acetylenedicarboxylic acid to pyruvate. J Biol Chem 233:706-11 (1958) PMID:13575441
